L-threo-7,8-Dihydrobiopterin (cpd21493) in ModelSEED biochemistry

formula C9H13N5O3, charge 0, mass 239.0; SMILES C[C@H](O)[C@@H](O)C1=Nc2c([nH]c(=N)[nH]c2=O)NC1; InChIKey FEMXZDUTFRTWPE-BBIVZNJYSA-N

Synonyms: 2-amino-6-[(1S,2S)-1,2-dihydroxypropyl]-7,8-dihydropteridin-4(1H)-one

KEGG C20263; MetaCyc CPD-14203; ChEBI 64240

Consumed in:
- NADP + L-threo-7,8-Dihydrobiopterin <=> NADPH + H+ + Sepiapterin (rxn16835, EC 1.1.1.325)
- NADP + L-threo-7,8-Dihydrobiopterin <=> NADPH + H+ + sepiapterin (rxn50083)